DDT
Coturnix coturnix, Comparative Toxicogenomics Database, MeSH D003634

DDT analog results in increased expression of mRNA:
- AHR, ARNT, CYP11A1 (PMID 24213010)
